Regulon: RbsR regulon
Organism: Burkholderia glumae BGR1
Source: RegPrecise 3
Regulator type: Transcription factor
Regulation mode: repressor
Size: 5 genes in 1 operons
Method: comparative genomics reconstruction; positions are relative to the first gene's start codon
Biological process: Ribose utilization
Effector: Ribose
Regulator family: LacI
Regulator locus tag: bglu_1g18650
Regulog: RbsR - Burkholderia

Regulated operons:
Operon rbsB-rbsA-rbsC-rbsR-rbsK
  Site: TCGAGCAAACGTTTGCTCAA at -70 (score 6.6)
  rbsB (bglu_1g18680): Ribose ABC transport system, periplasmic ribose-binding protein RbsB (TC 3.A.1.2.1)
  rbsA (bglu_1g18670): Ribose ABC transport system, ATP-binding protein RbsA (TC 3.A.1.2.1)
  rbsC (bglu_1g18660): Ribose ABC transport system, permease protein RbsC (TC 3.A.1.2.1)
  rbsR (bglu_1g18650): Transcriptional repressor of ribose utilization, LacI family
  rbsK (bglu_1g18640): Ribokinase (EC 2.7.1.15)
